RHEA:63728: candesartan + UDP-alpha-D-glucuronate = candesartan-2-N-beta-D-glucuronide + UDP

Left side:
- candesartan [candesartan(2−)]: CHEBI:149509; formula C24H18N6O3, charge -2; SMILES CCOc1nc2cccc(C(=O)[O-])c2n1Cc1ccc(-c2ccccc2-c2nnn[n-]2)cc1
- UDP-alpha-D-glucuronate [UDP-α-D-glucuronate(3−)]: CHEBI:58052; formula C15H19N2O18P2, charge -3; SMILES O=C([O-])[C@H]1O[C@H](OP(=O)([O-])OP(=O)([O-])OC[C@H]2O[C@@H](n3ccc(=O)[nH]c3=O)[C@H](O)[C@@H]2O)[C@H](O)[C@@H](O)[C@@H]1O
Right side:
- candesartan-2-N-beta-D-glucuronide [candesartan-2-N-β-D-glucuronide(2−)]: CHEBI:149523; formula C30H26N6O9, charge -2; SMILES CCOc1nc2cccc(C(=O)[O-])c2n1Cc1ccc(-c2ccccc2-c2nnn([C@@H]3O[C@H](C(=O)[O-])[C@@H](O)[C@H](O)[C@H]3O)n2)cc1
- UDP [UDP(3−)]: CHEBI:58223; formula C9H11N2O12P2, charge -3; SMILES O=c1ccn([C@@H]2O[C@H](COP(=O)([O-])OP(=O)([O-])[O-])[C@@H](O)[C@H]2O)c(=O)[nH]1
Reaction SMILES (left to right): CCO/C1=N/C2=CC=CC(C(=O)[O-])=C2N1CC1=CC=C(C2=C(C3=NN=N[N-]3)C=CC=C2)C=C1.O=C1C=CN([C@@H]2O[C@H](COP(=O)([O-])OP(=O)([O-])O[C@H]3O[C@H](C(=O)[O-])[C@@H](O)[C@H](O)[C@H]3O)[C@@H](O)[C@H]2O)C(=O)N1>>CCO/C1=N/C2=CC=CC(C(=O)[O-])=C2N1CC1=CC=C(C2=C(C3=NN([C@@H]4O[C@H](C(=O)[O-])[C@@H](O)[C@H](O)[C@H]4O)N=N3)C=CC=C2)C=C1.O=C1C=CN([C@@H]2O[C@H](COP(=O)([O-])OP(=O)([O-])[O-])[C@@H](O)[C@H]2O)C(=O)N1
Status: approved, chemically balanced.
Gene Ontology function: GO:0015020 glucuronosyltransferase activity
Specific form of: glucuronate acceptor + UDP-alpha-D-glucuronate = acceptor beta-D-glucuronoside + UDP + H(+) (RHEA:21032)

Enzymes curated in Swiss-Prot (5 proteins, 2 organisms):
- Homo sapiens (Human): UGT2B7, UDP-glucuronosyltransferase 2B7 (P16662; physiological direction left-to-right; experimental; PMID:18674515); UGT1A3, UDP-glucuronosyltransferase 1A3 (P35503; physiological direction left-to-right; experimental; PMID:18674515); UGT1A10, UDP-glucuronosyltransferase 1A10 (Q9HAW8; physiological direction left-to-right; experimental; PMID:18674515)
- Rattus norvegicus (Rat): Ugt2b7, UDP-glucuronosyltransferase 2B7 (Q62789; physiological direction left-to-right; by similarity); Ugt1a3, UDP-glucuronosyltransferase 1A3 (Q64637; physiological direction left-to-right; by similarity)

Literature: PMID:18674515
